Hr78, Hormone-receptor-like in 78 (Drosophila melanogaster)

Lipid-related gene in the LIPID MAPS Proteome Database (LMP009063). Gene ID 40378. UniProt Q24142.

Synonyms: CG7199; Dhr78; DHR78; Dmel\CG7199; HR78; Hr78D; NR2D1; XR78E/F
Map Location: 78D4-78D4
Similarity: Belongs to the nuclear hormone receptor family.
Similarity: Contains nuclear receptor DNA-binding domain.
GO function: sequence-specific DNA binding (IEA); sequence-specific DNA binding transcription factor activity (IEA); steroid hormone receptor activity (IEA); zinc ion binding (IEA)
GO process: transcription, DNA-templated (IEA)
GO component: nucleus (IEA)
Domains: Nuclear hormone receptor, ligand-binding; Nuclear hormone receptor, ligand-binding, core; Steroid hormone receptor; Zinc finger, NHR/GATA-type; Zinc finger, nuclear hormone receptor-type